Enzyme: 2,3-dihydroxyindole 2,3-dioxygenase
EC 1.13.11.23
Class: Oxidoreductases > Acting on single donors with incorporation of molecular oxygen (oxygenases) > With incorporation of two atoms of oxygen
Systematic name: 2,3-dihydroxyindole:oxygen 2,3-oxidoreductase (ring-opening)
Also called: 2,3-dihydroxyindole:oxygen 2,3-oxidoreductase (decyclizing)

Reaction
* 2,3-dihydroxyindole + O2 = anthranilate + CO2

Reactions in KEGG
* 2,3-Dihydroxyindole + Oxygen <=> Anthranilate + CO2 (R00983)

Substrates
* 2,3-dihydroxyindole; O2

Products
* anthranilate; CO2

Pathways
* Tryptophan metabolism (map00380)

History
* EC 1.13.11.23 created 1972

References
* Fujioka M and Wada H. The bacterial oxidation of indole. Biochim Biophys Acta 158:70-8 (1968) PMID:5652436
